Pathway figure: Unfolded protein response
Paper: Pancreatic Beta Cell Death: Novel Potential Mechanisms in Diabetes Therapy. Joselyn Rojas, et al. J Diabetes Res. 2018;2018:9601801. PMC5836465, F3
Automatic matches of the figure's words to Homo sapiens gene names (unchecked): ATF6, TRAF2, EIF2A, BAX, BCL2, ATF4

Caption: Unfolded protein response. (a) Homeostasis: activating transcription factor 6 (ATF6), inositol-requiring enzyme 1 (IRE1), and PKR-like ER kinase (PERK) mediate the correct functioning of the ER. These regulate pathways that allow for the decongestion and renormalization of the ER activity. (b) Apoptosis intrinsic pathway: chronic stress of the ER activates IRE1, PERK, and ATF6, which then will activate CCAAT enhancer-binding protein homologous protein (CHOP) transcription. This promotes DNA fragmentation and stops the cell cycle and another proapoptotic pathway (see text). ATF6: activating transcription factor 6; IRE1: inositol-requiring enzyme 1; eIF2α: eukaryotic initiation factor 2; mRNA: messenger ribonucleic acid; XBP-1: X-box binding protein 1; ERAD: endoplasmic reticulum-associated protein degradation; CHOP: CCAAT enhancer-binding protein homologous protein; Bcl2: B-cell lymphoma 2; BAX: Bcl-2-like protein 4; CytC: cytochrome c. TRAF2: TNF receptor-associated factor 2; ASK1: apoptosis signal-regulating kinase 1; JNK: c-Jun N-terminal kinase; ATF4: activating transcription factor 4.
